Extracellular exchange in Shigella flexneri 2002017
Subsystem of iSFxv_1172, a genome-scale metabolic model of Shigella flexneri 2002017. It holds 384 reactions.

Boundary reactions, extracellular space, leaves the system: (R)-Propane-1,2-diol; (S)-Propane-1,2-diol; 1,4-alpha-D-glucan; 1,5-Diaminopentane; 2',3'-Cyclic AMP; 2',3'-Cyclic CMP; 2',3'-Cyclic GMP; 2',3'-Cyclic UMP; 2,3-diaminopropionate; Meso-2,6-Diaminoheptanedioate; Butyrate (n-C4:0); Biotin; 2-Dehydro-3-deoxy-D-gluconate; Butanesulfonate; Cobinamide; 3,4-Dihydroxyphenylacetaldehyde; 3 AMP; Cadmium; Beta D-Galactose; Alpha-D-Galactose 1-phosphate; Cys Gly; D-Galactarate; 3 CMP; D-Galactonate; L-Galactonate; Galactitol; D-Galacturonate; D-Glucosamine; D-Glucosamine 6-phosphate; Gamma-butyrobetaine; GDP; Choline; N,N'-diacetylchitobiose; Citrate; Chloramphenicol; CMP; Core oligosaccharide lipid A; Core oligosaccharide lipid A diphosphate; Coprogen; Coprogen unloaded (no Fe(III)); L-Carnitine; D-Carnitine; Cytosine; D-Gluconate; D-Glucarate; D-Glucuronate; D-Glucuronate 1-phosphate; L-Glutamine; L-Glutamate; Glycine; Cu+; Guanosine 3 phosphate; Hydrogen cyanide; Cyanate; D-Glyceraldehyde; Glycine betaine; Glycerol; (R)-Glycerate; Glycerol 2-phosphate; Glycerol 3-phosphate; Glycolate; D-Cysteine; L-Cysteine; Cytidine; Deoxyadenosine; DAMP; Decanoate (n-C10:0); GMP; Guanosine; Oxidized glutathione; DCMP; Reduced glutathione; 3-hydroxycinnamic acid; GTP; Deoxycytidine; Dodecanoate (n-C12:0); DGMP; Guanine; Deoxyguanosine; 3-Hydroxypropanoate; Dihydroxyacetone; DIMP C10H12N4O7P; Hydrogen; Hydrogen peroxide; 3-(3-hydroxy-phenyl)propionate; Hydrogen sulfide; Hepta-acylated core oligosaccharide lipid A (E. coli); Deoxyinosine; Dimethyl sulfide; Dimethyl sulfoxide; Hepta-acylated KDO(2)-lipid (A); 3 UMP; Hexadecanoate (n-C16:0); Hexadecenoate (n-C16:1); Mercury charged 2; L-Histidine; L-Homoserine; Hexanoate (n-C6:0); Hypoxanthine; Dopamine; Doxorubicin; DTMP; DUMP; Deoxyuridine; (enterobacterial common antigen)x4 core oligosaccharide lipid A; Phosphoethanolamine KDO(2)-lipid (A); L-Idonate; L-Isoleucine; IMP; Enterochelin; Ethanolamine; Indole; Ethanesulfonate; 4-Aminobutanoate; Ethanol; D-Fructose 6-phosphate; Myo-Inositol; Inosine; Isethionic acid; Formaldehyde; KDO(2)-lipid IV(A); 4-Hydroxyphenylacetaldehyde; Fe(III)dicitrate; Ferric 2,3-dihydroxybenzoylserine; D-Lactate; L-Lactate; Fe(III)hydroxamate; Fe(III)hydoxamate, unloaded; Ferrichrome; Ferrichrome minus Fe(III); Lactose; L-Leucine; KDO(2)-lipid (A); Cold adapted KDO(2)-lipid (A); Fe-enterobactin; 5-Dehydro-D-gluconate; Generic ferrioxamine-Fe-III; Ferroxamine minus Fe(3); Lipoate; L-Lysine; L-Lyxose; Formate; D-Fructose; D-Malate; 5-Methylthio-D-ribose; L-Malate; Maltose; Fructoselysine; D-Fructuronate; L-Fucose.
Boundary reactions, extracellular space, leaves the system: Maltohexaose; Maltopentaose; L-alanine-D-glutamate; Maltotriose; Fumarate; Fusidic acid; L-alanine-D-glutamate-meso-2,6-diaminoheptanedioate; D-Glucose 1-phosphate; Sn-Glycero-3-phosphocholine; Maltotetraose; L-alanine-D-glutamate-meso-2,6-diaminoheptanedioate-D-alanine; D-Mannose; D-Mannose 6-phosphate; Sn-Glycero-3-phosphoethanolamine; Glycerophosphoglycerol; Sn-Glycero-3-phospho-1-inositol; Glycerophosphoserine; D-Glucose 6-phosphate; 2(alpha-D-Mannosyl)-D-glycerate; Melibiose; Methanol; D-Methionine; D-Galactose; L-alanine-L-glutamate; L-Methionine; L-methionine-R-sulfoxide; L-Methionine Sulfoxide; Minocycline; Myo-Inositol hexakisphosphate; Acetate; S-Methyl-L-methionine; L-Tyrosine; Acetoacetate; Phosphotyrosine; D-Mannitol; UDP-N-acetyl-D-glucosamine; Acetaldehyde; UDP-N-acetyl-D-galactosamine; UDPglucose; Methanesulfonate; Nitrous oxide; UDPgalactose; N-Acetyl-D-galactosamine; UDP-D-glucuronate; UMP; Uracil; Urea; Uridine; L-Valine; NMN; Nitric oxide; Nitrite; Nitrate; Novobiocin; (O16 antigen)x4 core oligosaccharide lipid A; Xanthine; Xanthosine 5'-phosphate; Superoxide anion; Xanthosine; N-Acetyl-D-galactosamine 1-phosphate; D-Xylose; L-Xylulose; Octadecanoate (n-C18:0); Octadecenoate (n-C18:1); Octanoate (n-C8:0); Ornithine; Orotate; N-Acetyl-D-glucosamine; Phenylacetaldehyde; Phenethylamine; N-Acetyl-D-glucosamine 1-phosphate; L-Phenylalanine; Protoheme; (R)-Pantothenate; Propionate (n-C3:0); Propanal; Phenylpropanoate; Phosphonate; L-Proline; L-Prolinylglycine; N-Acetyl-D-mannosamine; Psicoselysine; O-Phospho-L-serine; Putrescine; N-Acetylmuramate; Pyridoxamine; Pyridoxal; N-Acetylneuraminate; Pyridoxine; Pyruvate; Quinate; Alpha-D-Ribose 5-phosphate; Rifampin; D-Ribose; L-Rhamnose; D-Sorbitol; D-Serine; 4-Amino-4-deoxy-L-arabinose modified core oligosaccharide lipid A; L-Serine; Shikimate; O-Acetyl-L-serine; Sulfur dioxide; Sulfite; Adenine; Spermidine; Succinate; Sucrose; Sulfoacetate; D-tartrate; L-tartrate; Taurine; Thiocyanate; Adenosine; Thiamin; L-Threonine; L-Threonine O-3-phosphate; Thymine; Thymidine; Adenosylcobalamin; Trimethylamine; Trimethylamine N-oxide; Silver; Trehalose; L-Tryptophan; Agmatine; Thiosulfate; Tetradecanoate (n-C14:0); Tetradecenoate (n-C14:1); Tetracycline; Tyramine; Trithionate; 2-Oxoglutarate; Beta-Alanine; D-Alanine; L-Alanine; D-Alanyl-D-alanine; D-Allose; Allantoin; AMP; N-Acetyl-D-glucosamine(anhydrous)N-Acetylmuramic acid; L-Arabinose; Arbutin; Aerobactin minus Fe3; Aerobactin; L-Arginine; L-Ascorbate; L-Asparagine; Arsenite; L-Aspartate; 4-Hydroxy-L-threonine.
Boundary reactions, extracellular space, leaves the system: Ferrioxamine-E-fe; Ferrioxamine-E; L Cystine; 2-3-dihydroxybenzoylserine trimer; Tetrathionate; Salmochelin-S4; Ferrioxamine-B-fe; Oxaloacetate; Salmochelin-S2-Fe-III; 4-Hydroxyphenylacetate; 4-Aminobenzoate; 2-3-dihydroxybenzoylserine trimer-Fe-III; Deoxyribose; Cis-Aconitate; Salmochelin-S4-Fe-III; D-Glycerate 2-phosphate; Formamide; Membrane LPS mixture; Ferrioxamine-B; Tricarballylate; Salmochelin-SX; 2-Aminoethylphosphonate; Isocitrate; Phosphoenolpyruvate; Salmochelin-S2; 1-deoxy-D-xylulose; O-antigen-x20-core-oligosaccharide-lipid-A; N Ribosylnicotinamide; Residual-atoms-of-reaction-DMBZIDSYN; Aminoimidazole-riboside; 3-Phospho-D-glycerate; Undecaprenyl diphosphate galactose-rhamnose-mannose-abequose-acetyl; Ferrioxamine-G-fe; Iron; Undecaprenyl diphosphate galactose-rhamnose-mannose-abequose; KO-KDO-LIPID A; 3 Hydroxyphenylacetic acid; D-Tagatose; L-gulonate; Ferrioxamine-G; 4 Hydroxyphenylacetic acid; 3 Nitrotyramine; 6 Aminopenicillanic acid; Diacetyl C4H6O2; Penicillin G; Phenylacetic acid; Salicin; D Galactosamine; Raffinose; O6 antigen x4 core oligosaccharide lipid A; D Arabinose; R R 2 3 Butanediol C4H10O2; Ribitol; Cellobiose; Benzoate; 1,3-Propanediol; D-Arabitol.
Boundary reactions, extracellular space, both ways: Calcium; Cob(I)alamin; D-Glucose; Chloride; CO2; Co2+; Copper; H+; H2O; Potassium; Fe2+; Iron (Fe3+); Magnesium; Manganese; Molybdate; Sodium; Nicotinate; Ammonium; Nickel; O2; Zinc; Phosphate; Selenate; Selenite; Sulfate; Tungstate.
Boundary reactions, extracellular space, closed by default: Chitobiose.